AR (androgen receptor) (part 5 of 9)
Homo sapiens, OmniPath curated transcription factor targets

Targets, with the resources that list them, continued:
- KLHL14: HTRIdb; PMID 20610535
- KLHL2: HTRIdb; PMID 20610535
- KLHL21 (kelch like family member 21): HTRIdb; PMID 20610535
- KLHL24: HTRIdb; PMID 20610535
- KLHL25: HTRIdb; PMID 20610535
- KLHL26: HTRIdb; PMID 20610535
- KLHL29: HTRIdb; PMID 20610535
- KLHL30: HTRIdb; PMID 20610535
- KLHL32: HTRIdb; PMID 20610535
- KLHL4: HTRIdb; PMID 20610535
- KLHL41: HTRIdb; PMID 20610535
- KLHL5: HTRIdb; PMID 20610535
- KLHL6: HTRIdb; PMID 20610535
- KLK1: CollecTRI, DoRothEA, TRRUST; PMID 11532861
- KLK2: CollecTRI, DoRothEA, DoRothEA-reviews, ExTRI, GEREDB, IntAct, RegNetwork, TFactS, TRED, TRRUST; PMID 11532861, 1370633, 16020662, 16751804, 20103546, 20688158, 23884959, 7686046 and 1 more
- KLK3: CollecTRI, DoRothEA, DoRothEA-A, DoRothEA-reviews, ExTRI, GOA, HTRI, HTRIdb, IntAct, KEGG, KEGG-MEDICUS, NTNU.Curated, RegNetwork, SIGNOR, TFactS, TRED, TRRUST; PMID 10075669, 10547578, 10625666, 10898343, 11006269, 11034093, 11059779, 11238180 and 91 more
- KLK4: CollecTRI, DoRothEA, DoRothEA-reviews, ExTRI, TFactS, TRRUST; PMID 10077646, 12539223, 19147544, 22155408
- KLRD1 (killer cell lectin like receptor D1): HTRIdb; PMID 20610535
- KLRK1: HTRIdb; PMID 20610535
- KMO: HTRIdb; PMID 20610535
- KMT2C: HTRIdb; PMID 20610535
- KNCN: HTRIdb; PMID 20610535
- KNSTRN: HTRIdb; PMID 20610535
- KNTC1: HTRIdb; PMID 20610535
- KPNA1 (karyopherin subunit alpha 1): HTRIdb; PMID 20610535
- KPNA2: HTRIdb; PMID 20610535
- KPNA4: HTRIdb; PMID 20610535
- KPNA5: HTRIdb; PMID 20610535
- KPNA6: HTRIdb; PMID 20610535
- KRABD2: HTRIdb; PMID 20610535
- KRCC1: HTRIdb; PMID 20610535
- KRT12: HTRIdb; PMID 20610535
- KRT31: HTRIdb; PMID 20610535
- KRT39: HTRIdb; PMID 20610535
- KRT5: HTRIdb; PMID 20610535
- KRT6A: HTRIdb; PMID 20610535
- KRT81: HTRIdb; PMID 20610535
- KRTAP1-1: HTRIdb; PMID 20610535
- KRTAP1-3: HTRIdb; PMID 20610535
- KRTAP1-4 (keratin associated protein 1-4): HTRIdb; PMID 20610535
- KRTAP1-5: HTRIdb; PMID 20610535
- KRTAP2-1: HTRIdb; PMID 20610535
- KRTAP2-2: HTRIdb; PMID 20610535
- KRTAP2-4: HTRIdb; PMID 20610535
- KRTAP4-8 (keratin associated protein 4-8): HTRIdb; PMID 20610535
- KTN1: HTRIdb; PMID 20610535
- KYAT1: HTRIdb; PMID 20610535
- KYNU: HTRIdb; PMID 20610535
- L1TD1: HTRIdb; PMID 20610535
- L3HYPDH: HTRIdb; PMID 20610535
- L3MBTL4: HTRIdb; PMID 20610535
- LACTB: HTRIdb; PMID 20610535
- LAD1: HTRIdb; PMID 20610535
- LAG3: HTRIdb; PMID 20610535
- LAMA2 (laminin subunit alpha 2): HTRIdb; PMID 20610535
- LAMA3: DoRothEA, HTRIdb, JASPAR, ReMap; PMID 20610535
- LAMA4: HTRIdb; PMID 20610535
- LAMA5: HTRIdb; PMID 20610535
- LAMB1: HTRIdb; PMID 20610535
- LAMB3: HTRIdb; PMID 20610535
- LAMB4: HTRIdb; PMID 20610535
- LAMC1: DoRothEA, HTRIdb, ReMap; PMID 20610535
- LAMC2: HTRIdb; PMID 20610535
- LAMP2: HTRIdb; PMID 20610535
- LANCL2: HTRIdb; PMID 20610535
- LAP3 (leucine aminopeptidase 3): HTRIdb; PMID 20610535
- LAPTM4A (lysosomal protein transmembrane 4 alpha): HTRIdb; PMID 20610535
- LAPTM5: HTRIdb; PMID 20610535
- LARGE1 (LARGE xylosyl- and glucuronyltransferase 1): DoRothEA, HTRIdb, ReMap; PMID 20610535
- LARP1B: HTRIdb; PMID 20610535
- LARP6: HTRIdb; PMID 20610535
- LARS1: HTRIdb; PMID 20610535
- LARS2: DoRothEA, HTRIdb, PAZAR, ReMap; PMID 20610535
- LASP1 (LIM and SH3 protein 1): HTRIdb; PMID 20610535
- LATS2: CollecTRI, ExTRI, HTRIdb; PMID 15131260, 20610535
- LAYN: HTRIdb; PMID 20610535
- LBH: HTRIdb; PMID 20610535
- LBR: HTRIdb; PMID 20610535
- LBX2: HTRIdb; PMID 20610535
- LCA5: HTRIdb; PMID 20610535
- LCE3B: HTRIdb; PMID 20610535
- LCE3D: HTRIdb; PMID 20610535
- LCLAT1 (lysocardiolipin acyltransferase 1): HTRIdb; PMID 20610535
- LCOR: HTRIdb; PMID 20610535
- LCT: CollecTRI, ExTRI, HTRIdb; PMID 8576035, 20610535
- LDAF1: HTRIdb; PMID 20610535
- LDHAL6B: HTRIdb; PMID 20610535
- LDLR (low density lipoprotein receptor): HTRIdb; PMID 20610535
- LDLRAD3: HTRIdb; PMID 20610535
- LDLRAP1: HTRIdb; PMID 20610535
- LEF1: HTRIdb; PMID 20610535
- LEKR1: HTRIdb; PMID 20610535
- LEMD1: HTRIdb; PMID 20610535
- LENG8: HTRIdb; PMID 20610535
- LENG9 (leukocyte receptor cluster member 9): HTRIdb; PMID 20610535
- LEO1: HTRIdb; PMID 20610535
- LEPR (leptin receptor): HTRIdb; PMID 20610535
- LEPROT: HTRIdb; PMID 20610535
- LETM2: HTRIdb; PMID 20610535
- LGALS8: HTRIdb; PMID 20610535
- LGI4 (leucine rich repeat LGI family member 4): HTRIdb; PMID 20610535
- LGMN (legumain): HTRIdb; PMID 20610535
- LGR4 (leucine rich repeat containing G protein-coupled receptor 4): HTRIdb; PMID 20610535
- LGR5: HTRIdb; PMID 20610535
- LGR6: HTRIdb; PMID 20610535
- LHB (luteinizing hormone subunit beta): CollecTRI, DoRothEA, ExTRI, HTRIdb, TFactS; PMID 11518799, 16077169, 20610535
- LHFPL2: HTRIdb; PMID 20610535
- LHFPL6: HTRIdb; PMID 20610535
- LHPP: HTRIdb; PMID 20610535
- LHX6: HTRIdb; PMID 20610535
- LIF: HTRIdb; PMID 20610535
- LIFR: CollecTRI, DoRothEA, DoRothEA-A, DoRothEA-reviews, HTRIdb; PMID 17721441, 20610535
- LIMA1: HTRIdb; PMID 20610535
- LIMCH1 (LIM and calponin homology domains 1): ARACNe-GTEx, DoRothEA, HTRIdb, ReMap; PMID 20610535
- LIMD1: HTRIdb; PMID 20610535
- LIMS1: HTRIdb; PMID 20610535
- LIMS3: HTRIdb; PMID 20610535
- LIN7C: HTRIdb; PMID 20610535
- LINC00052: HTRIdb; PMID 20610535
- LINC00114: HTRIdb; PMID 20610535
- LINC00311: HTRIdb; PMID 20610535
- LINC00315: HTRIdb; PMID 20610535
- LINC00472: HTRIdb; PMID 20610535
- LINC00518: HTRIdb; PMID 20610535
- LINC01547: HTRIdb; PMID 20610535
- LINC01554: HTRIdb; PMID 20610535
- LINC01556: HTRIdb; PMID 20610535
- LINC01600: HTRIdb; PMID 20610535
- LINC02872: HTRIdb; PMID 20610535
- LINC02902: HTRIdb; PMID 20610535
- LINC02915: HTRIdb; PMID 20610535
- LINC03040: HTRIdb; PMID 20610535
- LINC03042: HTRIdb; PMID 20610535
- LINGO2: HTRIdb; PMID 20610535
- LINGO3: HTRIdb; PMID 20610535
- LINGO4: HTRIdb; PMID 20610535
- LINS1: HTRIdb; PMID 20610535
- LIPC: HTRIdb; PMID 20610535
- LIX1L: HTRIdb; PMID 20610535
- LMBRD2: HTRIdb; PMID 20610535
- LMCD1: HTRIdb; PMID 20610535
- LMF1: HTRIdb; PMID 20610535
- LMLN: HTRIdb; PMID 20610535
- LMNA: HTRIdb; PMID 20610535
- LMNB2: HTRIdb; PMID 20610535
- LMNTD1: HTRIdb; PMID 20610535
- LMO3: HTRIdb; PMID 20610535
- LMO4: HTRIdb; PMID 20610535
- LMO7: DoRothEA, HTRIdb, ReMap; PMID 20610535
- LMOD1: HTRIdb; PMID 20610535
- LMOD3: HTRIdb; PMID 20610535
- LMTK2: HTRIdb; PMID 20610535
- LNPK (lunapark, ER junction formation factor): HTRIdb; PMID 20610535
- LNX1: DoRothEA, HTRIdb, ReMap; PMID 20610535
- LONP2: HTRIdb; PMID 20610535
- LONRF1: HTRIdb; PMID 20610535
- LOXL1: HTRIdb; PMID 20610535
- LOXL2: HTRIdb; PMID 20610535
- LPAL2 (lipoprotein(a) like 2 (pseudogene)): HTRIdb; PMID 20610535
- LPAR1: HTRIdb; PMID 20610535
- LPAR3: DoRothEA, HTRIdb, ReMap; PMID 20610535
- LPCAT1 (lysophosphatidylcholine acyltransferase 1): HTRIdb; PMID 20610535
- LPCAT2: HTRIdb; PMID 20610535
- LPIN1: HTRIdb; PMID 20610535
- LPIN2: HTRIdb; PMID 20610535
- LPP: DoRothEA, HTRIdb, ReMap; PMID 20610535
- LPXN: HTRIdb; PMID 20610535
- LRBA (LPS responsive beige-like anchor protein): HTRIdb; PMID 20610535
- LRCH1: DoRothEA, HTRIdb, ReMap; PMID 20610535
- LRCH3: HTRIdb; PMID 20610535
- LRIG1: DoRothEA, HTRIdb, ReMap; PMID 20610535
- LRIG3 (leucine rich repeats and immunoglobulin like domains 3): HTRIdb; PMID 20610535
- LRP1: HTRIdb; PMID 20610535
- LRP11: HTRIdb; PMID 20610535
- LRP1B: DoRothEA, HTRIdb, ReMap; PMID 20610535
- LRP2BP (LRP2 binding protein): HTRIdb; PMID 20610535
- LRP5: HTRIdb; PMID 20610535
- LRP6: HTRIdb; PMID 20610535
- LRP8: HTRIdb; PMID 20610535
- LRRC1: HTRIdb; PMID 20610535
- LRRC17: HTRIdb; PMID 20610535
- LRRC2: HTRIdb; PMID 20610535
- LRRC20: HTRIdb; PMID 20610535
- LRRC27: HTRIdb; PMID 20610535
- LRRC28: HTRIdb; PMID 20610535
- LRRC34 (leucine rich repeat containing 34): HTRIdb; PMID 20610535
- LRRC39: HTRIdb; PMID 20610535
- LRRC4: HTRIdb; PMID 20610535
- LRRC42: HTRIdb; PMID 20610535
- LRRC49: HTRIdb; PMID 20610535
- LRRC58: HTRIdb; PMID 20610535
- LRRC61: HTRIdb; PMID 20610535
- LRRC7: HTRIdb; PMID 20610535
- LRRC8A: HTRIdb; PMID 20610535
- LRRC8B: HTRIdb; PMID 20610535
- LRRC8D: HTRIdb; PMID 20610535
- LRRFIP1: HTRIdb; PMID 20610535
- LRRFIP2: HTRIdb; PMID 20610535
- LRRIQ4: HTRIdb; PMID 20610535
- LRRN2: HTRIdb; PMID 20610535
- LRWD1: HTRIdb; PMID 20610535
- LSAMP: DoRothEA, HTRIdb, ReMap; PMID 20610535
- LSM1: HTRIdb; PMID 20610535
- LSM10: HTRIdb; PMID 20610535
- LSM14A: HTRIdb; PMID 20610535
- LSM5 (LSM5 homolog, U6 small nuclear RNA and mRNA degradation associated): HTRIdb; PMID 20610535
- LSS: HTRIdb; PMID 20610535
- LTAP1: HTRIdb; PMID 20610535
- LTBP1 (latent transforming growth factor beta binding protein 1): DoRothEA, HTRIdb, ReMap; PMID 20610535
- LTBP2: HTRIdb; PMID 20610535
- LTBP4: DoRothEA, HOCOMOCO, HTRIdb, PAZAR; PMID 20610535
- LTBR: HTRIdb; PMID 20610535
- LUC7L3: HTRIdb; PMID 20610535
- LUM (lumican): HTRIdb; PMID 20610535
- LURAP1L: HTRIdb; PMID 20610535
- LUZP1: HTRIdb; PMID 20610535
- LVRN: HTRIdb; PMID 20610535
- LY6G5B: HTRIdb; PMID 20610535
- LY75: HTRIdb; PMID 20610535
- LYG1: HTRIdb; PMID 20610535
- LYN: HTRIdb; PMID 20610535
- LYPD3: HTRIdb; PMID 20610535
- LYPD6: HTRIdb; PMID 20610535
- LYPD6B: HTRIdb; PMID 20610535
- LYPLA2: HTRIdb; PMID 20610535
- LYRM1 (LYR motif containing 1): HTRIdb; PMID 20610535
- LYRM4: HTRIdb; PMID 20610535
- LYST: HTRIdb; PMID 20610535
- LZTFL1: HTRIdb; PMID 20610535
- LZTS2: HTRIdb; PMID 20610535
- M1AP: HTRIdb; PMID 20610535
- MAB21L3: HTRIdb; PMID 20610535
- MACC1: HTRIdb; PMID 20610535
- MACF1: DoRothEA, HTRIdb, ReMap; PMID 20610535
- MACROD1: CollecTRI, ExTRI, HTRIdb; PMID 19022849, 20610535
- MACROD2: DoRothEA, HTRIdb, JASPAR, ReMap; PMID 20610535
- MAD1L1: DoRothEA, HTRIdb, ReMap; PMID 20610535
- MAD2L1: HTRIdb; PMID 20610535
- MAEA: HTRIdb; PMID 20610535
- MAEL: HTRIdb; PMID 20610535
- MAFA: HTRIdb; PMID 20610535
- MAFF: HTRIdb; PMID 20610535
- MAGEA13P: HTRIdb; PMID 20610535
- MAGEB17: HTRIdb; PMID 20610535
- MAGI1: DoRothEA, HTRIdb, ReMap; PMID 20610535
- MAGI2: DoRothEA, HTRIdb, ReMap; PMID 20610535
- MAGI3: HTRIdb; PMID 20610535
- MAGOHB: HTRIdb; PMID 20610535
- MALL: HTRIdb; PMID 20610535
- MALT1: HTRIdb; PMID 20610535
- MAMDC2: HTRIdb; PMID 20610535
- MAML2: HTRIdb; PMID 20610535
- MAML3 (mastermind like transcriptional coactivator 3): DoRothEA, HTRIdb, ReMap; PMID 20610535
- MAMLD1: HTRIdb; PMID 20610535
- MAMSTR: HTRIdb; PMID 20610535
- MAN1A1: HTRIdb; PMID 20610535
- MAN1C1: HTRIdb; PMID 20610535
- MAN2A1: HTRIdb; PMID 20610535
- MANBA: HTRIdb; PMID 20610535
- MANBAL: HTRIdb; PMID 20610535
- MANEAL: HTRIdb; PMID 20610535
- MANSC1: HTRIdb; PMID 20610535
- MAOA: DoRothEA, PAZAR, ReMap; PMID 16728402
- MAP1A: HTRIdb; PMID 20610535
- MAP1B: DoRothEA, HTRIdb, ReMap; PMID 20610535
- MAP1LC3B: HTRIdb; PMID 20610535
- MAP1LC3B2: HTRIdb; PMID 20610535
- MAP2: DoRothEA, HOCOMOCO, HTRIdb, ReMap; PMID 20610535
- MAP2K1 (mitogen-activated protein kinase kinase 1): HTRIdb; PMID 20610535
- MAP2K2: HTRIdb; PMID 20610535
- MAP2K4: HTRIdb; PMID 20610535
- MAP2K5: HTRIdb; PMID 20610535
- MAP3K13: HTRIdb; PMID 20610535
- MAP3K14: HTRIdb; PMID 20610535
- MAP3K20: HTRIdb; PMID 20610535
- MAP3K4: HTRIdb; PMID 20610535
- MAP3K5 (mitogen-activated protein kinase kinase kinase 5): HTRIdb; PMID 20610535
- MAP3K6: HTRIdb; PMID 20610535
- MAP3K7: HTRIdb; PMID 20610535
- MAP3K7CL: HTRIdb; PMID 20610535
- MAP3K8: HTRIdb; PMID 20610535
- MAP3K9 (mitogen-activated protein kinase kinase kinase 9): HTRIdb; PMID 20610535
- MAP4: HTRIdb; PMID 20610535
- MAP4K3: HTRIdb; PMID 20610535
- MAP4K4: DoRothEA, HTRIdb, ReMap; PMID 20610535
- MAP4K5: HTRIdb; PMID 20610535
- MAP7: HTRIdb; PMID 20610535
- MAP7D1: HTRIdb; PMID 20610535
- MAP7D3: HTRIdb; PMID 20610535
- MAPK1: CollecTRI, ExTRI, HTRIdb; PMID 14619959, 20610535
- MAPK10: ARACNe-GTEx, DoRothEA, HTRIdb, ReMap; PMID 20610535
- MAPK14: HTRIdb; PMID 20610535
- MAPK1IP1L: HTRIdb; PMID 20610535
- MAPK4: HTRIdb; PMID 20610535
- MAPK6: HTRIdb; PMID 20610535
- MAPK8: HTRIdb; PMID 20610535
- MAPKAP1: DoRothEA, HTRIdb, ReMap; PMID 20610535
- MAPKAPK2: CollecTRI, ExTRI, HTRIdb; PMID 23365759, 20610535
- MAPKBP1: HTRIdb; PMID 20610535
- MAPRE1: HTRIdb; PMID 20610535
- MAPRE2: HTRIdb; PMID 20610535
- MARCHF1: HTRIdb; PMID 20610535
- MARCHF10: HTRIdb; PMID 20610535
- MARCHF2: HTRIdb; PMID 20610535
- MARCHF3: DoRothEA, HTRIdb, ReMap; PMID 20610535
- MARCHF4: HTRIdb; PMID 20610535
- MARCHF5: HTRIdb; PMID 20610535
- MARCHF7: HTRIdb; PMID 20610535
- MARCKS: HTRIdb; PMID 20610535
- MAS1: HTRIdb; PMID 20610535
- MAST1: HTRIdb; PMID 20610535
- MAST2: HTRIdb; PMID 20610535
- MAST4: DoRothEA, HTRIdb, ReMap; PMID 20610535
- MAT2A: HTRIdb; PMID 20610535
- MATN1: DoRothEA, HTRIdb, PAZAR; PMID 20610535
- MATN2: HTRIdb; PMID 20610535
- MATR3: HTRIdb; PMID 20610535
- MAX: HTRIdb; PMID 20610535
- MB: HTRIdb; PMID 20610535
- MB21D2: HTRIdb; PMID 20610535
- MBD2: HTRIdb; PMID 20610535
- MBD4: HTRIdb; PMID 20610535
- MBLAC1: HTRIdb; PMID 20610535
- MBNL1: DoRothEA, HTRIdb, ReMap; PMID 20610535
- MBNL2: HTRIdb; PMID 20610535
- MBNL3: HTRIdb; PMID 20610535
- MBOAT2: DoRothEA, HTRIdb, ReMap; PMID 20610535
- MBP: CollecTRI, ExTRI, HTRIdb; PMID 7657701, 20610535
- MCC: DoRothEA, HTRIdb, ReMap; PMID 20610535
- MCCC2: HTRIdb; PMID 20610535
- MCEE (methylmalonyl-CoA epimerase): HTRIdb; PMID 20610535
- MCF2L2: DoRothEA, HTRIdb, ReMap; PMID 20610535
- MCFD2: HTRIdb; PMID 20610535
- MCHR2: HTRIdb; PMID 20610535
- MCL1: CollecTRI, ExTRI, HTRIdb; PMID 21525791, 20610535
- MCM6: HTRIdb; PMID 20610535
- MCM8: HTRIdb; PMID 20610535
- MCMBP: HTRIdb; PMID 20610535
- MCPH1: HTRIdb; PMID 20610535
- MCTP1: DoRothEA, HTRIdb, ReMap; PMID 20610535
- MCU: HTRIdb; PMID 20610535
- MDFIC: HTRIdb; PMID 20610535
- MDGA1: HTRIdb; PMID 20610535
- MDM4: HTRIdb; PMID 20610535
- MDN1: HTRIdb; PMID 20610535
- ME1: HTRIdb; PMID 20610535
- ME2: HTRIdb; PMID 20610535
- ME3: HTRIdb; PMID 20610535
- MECOM: DoRothEA, HTRIdb, ReMap; PMID 20610535
- MECP2: HTRIdb; PMID 20610535
- MECR: HTRIdb; PMID 20610535
- MED1: CollecTRI, DoRothEA, ExTRI, RegNetwork, TRED, TRRUST; PMID 17483314, 21593191, 23887938, 24778216
- MED12L: HTRIdb; PMID 20610535
- MED13L (mediator complex subunit 13L): DoRothEA, HTRIdb, ReMap; PMID 20610535
- MED15: HTRIdb; PMID 20610535
- MED20: HTRIdb; PMID 20610535
- MED24: HTRIdb; PMID 20610535
- MED26: HTRIdb; PMID 20610535
- MED27: HTRIdb; PMID 20610535
- MED28: HTRIdb; PMID 20610535
- MED29: HTRIdb; PMID 20610535
- MEDAG: HTRIdb; PMID 20610535
- MEF2A (myocyte enhancer factor 2A): HTRIdb; PMID 20610535
- MEF2C: CollecTRI, ExTRI, HTRIdb, NTNU.Curated; PMID 23598283, 20610535
- MEF2D: HTRIdb; PMID 20610535
- MEGF10: HTRIdb; PMID 20610535
- MEGF9: HTRIdb; PMID 20610535
- MEIS1: HTRIdb; PMID 20610535
- MEIS2: HTRIdb; PMID 20610535
- MELK: HTRIdb; PMID 20610535
- MEPE: HTRIdb; PMID 20610535
- MERTK: HTRIdb; PMID 20610535
- MESD: HTRIdb; PMID 20610535
- MESP2: HTRIdb; PMID 20610535
- MET: CollecTRI, ExTRI, GEREDB, HTRIdb; PMID 17283128, 20946682, 20610535
- METAP1: HTRIdb; PMID 20610535
- METAP1D: HTRIdb; PMID 20610535
- METRNL: HTRIdb; PMID 20610535
- METTL13: HTRIdb; PMID 20610535
- METTL15: HTRIdb; PMID 20610535
- METTL17: HTRIdb; PMID 20610535
- METTL21A: HTRIdb; PMID 20610535
- METTL25: HTRIdb; PMID 20610535
- METTL27 (methyltransferase like 27): HTRIdb; PMID 20610535
- METTL2B: HTRIdb; PMID 20610535
- METTL4: HTRIdb; PMID 20610535
- METTL5: HTRIdb; PMID 20610535
- METTL8: HTRIdb; PMID 20610535
- MEX3C: HTRIdb; PMID 20610535
- MFAP1: HTRIdb; PMID 20610535
- MFAP3L (microfibril associated protein 3 like): HTRIdb; PMID 20610535
- MFF: HTRIdb; PMID 20610535
- MFGE8: HTRIdb; PMID 20610535
- MFHAS1: HTRIdb; PMID 20610535
- MFN1: HTRIdb; PMID 20610535
- MFSD1: HTRIdb; PMID 20610535
- MFSD2B: HTRIdb; PMID 20610535
- MFSD6: DoRothEA, HTRIdb, ReMap; PMID 20610535
- MGA (MAX dimerization protein MGA): HTRIdb; PMID 20610535
- MGAT4C (MGAT4 family member C): HTRIdb; PMID 20610535
- MGAT5: HTRIdb; PMID 20610535
- MGLL: HTRIdb; PMID 20610535
- MGME1: HTRIdb; PMID 20610535
- MGMT: HTRIdb; PMID 20610535
- MIA2: HTRIdb; PMID 20610535
- MIA3: HTRIdb; PMID 20610535
- MIB1 (MIB E3 ubiquitin protein ligase 1): HTRIdb; PMID 20610535
- MICAL1: HTRIdb; PMID 20610535
- MICAL2: DoRothEA, HTRIdb, JASPAR, ReMap; PMID 20610535
- MICB: HTRIdb; PMID 20610535
- MID1 (midline 1): CollecTRI, DoRothEA, HTRIdb, ReMap, TRRUST; PMID 24913494, 20610535
- MID1IP1: HTRIdb; PMID 20610535
- MIDEAS: DoRothEA, HTRIdb, ReMap; PMID 20610535
- MIDN: HTRIdb; PMID 20610535
- MIEF1: HTRIdb; PMID 20610535
- MIER1: HTRIdb; PMID 20610535
- MIGA1: HTRIdb; PMID 20610535
- MILR1: HTRIdb; PMID 20610535
- MINDY1: HTRIdb; PMID 20610535
- MINDY2: HTRIdb; PMID 20610535
- MINDY3: HTRIdb; PMID 20610535
- MINDY4: HTRIdb; PMID 20610535
- MIOS (meiosis regulator for oocyte development): HTRIdb; PMID 20610535
- MIPEP (mitochondrial intermediate peptidase): DoRothEA, HTRIdb, ReMap; PMID 20610535
- MIPOL1: DoRothEA, HTRIdb, ReMap; PMID 20610535
- MIR155HG: HTRIdb; PMID 20610535
- MIR17HG: HTRIdb; PMID 20610535
- MISP: HTRIdb; PMID 20610535
- MITF: HTRIdb; PMID 20610535
- MIX23: HTRIdb; PMID 20610535
- MKNK1: HTRIdb; PMID 20610535
- MKNK2: HTRIdb; PMID 20610535
- MKRN2: HTRIdb; PMID 20610535
- MLH1: HTRIdb; PMID 20610535
- MLH3: HTRIdb; PMID 20610535
- MLIP: HTRIdb; PMID 20610535
- MLKL: HTRIdb; PMID 20610535
- MLLT1: HTRIdb; PMID 20610535
- MLLT11: HTRIdb; PMID 20610535
- MLLT3: HTRIdb; PMID 20610535
- MLPH: HTRIdb; PMID 20610535
- MMD (monocyte to macrophage differentiation associated): HTRIdb; PMID 20610535
- MME: ARACNe-GTEx, CollecTRI, DoRothEA, ExTRI, HTRIdb, IntAct, NTNU.Curated, ReMap; PMID 11162897, 16949732, 20610535
- MMP10: HTRIdb; PMID 20610535
- MMP19: HTRIdb; PMID 20610535
- MMP2: CollecTRI, DoRothEA, ExTRI, HTRI, HTRIdb; PMID 16888681, 18612129, 20610535
- MMP20: HTRIdb; PMID 20610535
- MMP28: HTRIdb; PMID 20610535
- MMS22L: HTRIdb; PMID 20610535
- MNAT1: HTRIdb; PMID 20610535
- MND1: HTRIdb; PMID 20610535
- MNT: HTRIdb; PMID 20610535
- MNX1 (motor neuron and pancreas homeobox 1): HTRIdb; PMID 20610535
- MOB1A (MOB kinase activator 1A): HTRIdb; PMID 20610535
- MOB1B: HTRIdb; PMID 20610535
- MOB3A: HTRIdb; PMID 20610535
- MOGAT1: HTRIdb; PMID 20610535
- MOK (MOK protein kinase): HTRIdb; PMID 20610535
- MORC3: HTRIdb; PMID 20610535
- MORF4L1: HTRIdb; PMID 20610535
- MORF4L2: HTRIdb; PMID 20610535
- MORN5: HTRIdb; PMID 20610535
- MOSMO: HTRIdb; PMID 20610535
- MOV10: HTRIdb; PMID 20610535
- MOXD1: HTRIdb; PMID 20610535
- MPC1: HTRIdb; PMID 20610535
- MPDZ: HTRIdb; PMID 20610535
- MPEG1: HTRIdb; PMID 20610535
- MPP4: HTRIdb; PMID 20610535
- MPP7 (MAGUK p55 scaffold protein 7): HTRIdb; PMID 20610535
- MPPE1: HTRIdb; PMID 20610535
- MPRIP: HTRIdb; PMID 20610535
- MPV17L: HTRIdb; PMID 20610535
- MPV17L2: HTRIdb; PMID 20610535
- MPZL1: ARACNe-GTEx, DoRothEA, HTRIdb, ReMap; PMID 20610535
- MR1: HTRIdb; PMID 20610535
- MRAS: HTRIdb; PMID 20610535
- MRNIP: HTRIdb; PMID 20610535
- MRPL1: HTRIdb; PMID 20610535
- MRPL12 (mitochondrial ribosomal protein L12): HTRIdb; PMID 20610535
- MRPL14: HTRIdb; PMID 20610535
- MRPL15: HTRIdb; PMID 20610535
- MRPL24: HTRIdb; PMID 20610535
- MRPL32: HTRIdb; PMID 20610535
- MRPL33: HTRIdb; PMID 20610535
- MRPL36 (mitochondrial ribosomal protein L36): HTRIdb; PMID 20610535
- MRPL44: HTRIdb; PMID 20610535
- MRPL45: HTRIdb; PMID 20610535
- MRPL46 (mitochondrial ribosomal protein L46): HTRIdb; PMID 20610535
- MRPL48: HTRIdb; PMID 20610535
- MRPL50: HTRIdb; PMID 20610535
- MRPS10: HTRIdb; PMID 20610535
- MRPS11: HTRIdb; PMID 20610535
- MRPS18B (mitochondrial ribosomal protein S18B): HTRIdb; PMID 20610535
- MRPS24: HTRIdb; PMID 20610535
- MRPS27 (mitochondrial ribosomal protein S27): CollecTRI, DoRothEA, DoRothEA-A, DoRothEA-reviews, HTRIdb; PMID 17721441, 20610535
- MRPS28: HTRIdb; PMID 20610535
- MRPS35: HTRIdb; PMID 20610535
- MRPS6: HTRIdb; PMID 20610535
- MRTFA: HTRIdb; PMID 20610535
- MS4A18: HTRIdb; PMID 20610535
- MSANTD2: HTRIdb; PMID 20610535
- MSANTD3: HTRIdb; PMID 20610535
- MSC: HTRIdb; PMID 20610535
- MSGN1: HTRIdb; PMID 20610535
- MSH3: HTRIdb; PMID 20610535
- MSH5: HTRIdb; PMID 20610535
- MSI2: DoRothEA, HTRIdb, ReMap; PMID 20610535
- MSL2: HTRIdb; PMID 20610535
- MSMO1: HTRIdb; PMID 20610535
- MSN (moesin): HTRIdb; PMID 20610535
- MSRA: HTRIdb; PMID 20610535
- MSRB3: HTRIdb; PMID 20610535
- MSS51: HTRIdb; PMID 20610535
- MSTN: HTRIdb; PMID 20610535
- MT2A: CollecTRI, DoRothEA, DoRothEA-A, DoRothEA-reviews, HTRIdb, JASPAR, TFactS; PMID 11191077, 17721441, 20610535
- MTA3: HTRIdb; PMID 20610535
- MTAP: HTRIdb; PMID 20610535
- MTARC1 (mitochondrial amidoxime reducing component 1): HTRIdb; PMID 20610535
- MTCL1: HTRIdb; PMID 20610535
- MTCL2: HTRIdb; PMID 20610535
- MTCL3: HTRIdb; PMID 20610535
- MTCP1: HTRIdb; PMID 20610535
- MTF2: HTRIdb; PMID 20610535
- MTFP1: HTRIdb; PMID 20610535
- MTHFD1: HTRIdb; PMID 20610535
- MTHFD1L: DoRothEA, HTRIdb, ReMap; PMID 20610535
- MTHFD2: HTRIdb; PMID 20610535
- MTHFD2L: HTRIdb; PMID 20610535
- MTMR1: HTRIdb; PMID 20610535
- MTMR2: HTRIdb; PMID 20610535
- MTMR3: HTRIdb; PMID 20610535
- MTMR7: HTRIdb; PMID 20610535
- MTOR: HTRIdb; PMID 20610535
- MTR: HTRIdb; PMID 20610535
- MTRF1 (mitochondrial translation release factor 1): HTRIdb; PMID 20610535
- MTRF1L: HTRIdb; PMID 20610535
- MTRR: HTRIdb; PMID 20610535
- MTURN: HTRIdb; PMID 20610535
- MTUS1 (microtubule associated scaffold protein 1): HTRIdb; PMID 20610535
- MTUS2: DoRothEA, HTRIdb, ReMap; PMID 20610535
- MUC1: CollecTRI, DoRothEA, ExTRI, RegNetwork, TRED, TRRUST; PMID 21308711
- MUC13: HTRIdb; PMID 20610535
- MUC20: HTRIdb; PMID 20610535
- MUCL3: HTRIdb; PMID 20610535
- MUL1: HTRIdb; PMID 20610535
- MUS81: HTRIdb; PMID 20610535
- MUSK: HTRIdb; PMID 20610535
- MVB12B: HTRIdb; PMID 20610535
- MX1: HTRIdb; PMID 20610535
- MXD1 (MAX dimerization protein 1): HTRIdb; PMID 20610535
- MXI1 (MAX interactor 1, dimerization protein): HTRIdb; PMID 20610535
- MXRA8: HTRIdb; PMID 20610535
- MYB (MYB proto-oncogene, transcription factor): DoRothEA, HTRIdb, RegNetwork, TRED; PMID 20610535
- MYBPC1: HTRIdb; PMID 20610535
- MYBPH: HTRIdb; PMID 20610535
- MYBPHL: HTRIdb; PMID 20610535
- MYC: CollecTRI, DoRothEA, DoRothEA-A, ExTRI, FANTOM4, HTRIdb, NTNU.Curated, RegNetwork, TRED, TRRUST; PMID 12799378, 20610535, 24512546
- MYCL: HTRIdb; PMID 20610535
- MYEF2: HTRIdb; PMID 20610535
- MYEOV: HTRIdb; PMID 20610535
- MYF5 (myogenic factor 5): HTRIdb; PMID 20610535
- MYF6: HTRIdb; PMID 20610535
- MYH11: HTRIdb; PMID 20610535
- MYH13: HTRIdb; PMID 20610535
- MYH14 (myosin heavy chain 14): HTRIdb; PMID 20610535
- MYH15: HTRIdb; PMID 20610535
- MYH2: HTRIdb; PMID 20610535
- MYH8: HTRIdb; PMID 20610535
- MYH9 (myosin heavy chain 9): HTRIdb; PMID 20610535
- MYL1: HTRIdb; PMID 20610535
- MYL12A: HTRIdb; PMID 20610535
- MYL12B: HTRIdb; PMID 20610535
- MYL2: HTRIdb; PMID 20610535
- MYL4: HTRIdb; PMID 20610535
- MYLK: DoRothEA, HTRIdb, PAZAR, ReMap; PMID 20610535
- MYLK2: HTRIdb; PMID 20610535
- MYLK4: HTRIdb; PMID 20610535
- MYNN: HTRIdb; PMID 20610535
- MYO10: HTRIdb; PMID 20610535
- MYO15A: HTRIdb; PMID 20610535
- MYO16: DoRothEA, HTRIdb, ReMap; PMID 20610535
- MYO18A: HTRIdb; PMID 20610535
- MYO18B (myosin XVIIIB): HTRIdb; PMID 20610535
- MYO1B: DoRothEA, HTRIdb, ReMap; PMID 20610535
- MYO1D: DoRothEA, HTRIdb, ReMap; PMID 20610535
- MYO1E: DoRothEA, HTRIdb, PAZAR; PMID 20610535
- MYO1F: HTRIdb; PMID 20610535
- MYO1H: HTRIdb; PMID 20610535
- MYO3B: HTRIdb; PMID 20610535
- MYO5A: CollecTRI, ExTRI, HTRIdb; PMID 17263875, 20610535
- MYO5B: HTRIdb; PMID 20610535
- MYO5C: HTRIdb; PMID 20610535
- MYO6: HTRIdb; PMID 20610535
- MYO7B: HTRIdb; PMID 20610535
- MYO9A: HTRIdb; PMID 20610535
- MYO9B: HTRIdb; PMID 20610535
- MYOF: DoRothEA, HTRIdb, ReMap; PMID 20610535
- MYOM1: HTRIdb; PMID 20610535
- MYOM2: HTRIdb; PMID 20610535
- MYOM3: HTRIdb; PMID 20610535
- MYOT: HTRIdb; PMID 20610535
- MYOZ1: HTRIdb; PMID 20610535
- MYOZ2: HTRIdb; PMID 20610535
- MYPN: HTRIdb; PMID 20610535
- MYRFL: HTRIdb; PMID 20610535
- MYT1 (myelin transcription factor 1): HTRIdb; PMID 20610535
- MYT1L: HTRIdb; PMID 20610535
- MZT1: HTRIdb; PMID 20610535
- N4BP1: HTRIdb; PMID 20610535
- NAA15: HTRIdb; PMID 20610535
- NAA20 (N-alpha-acetyltransferase 20, NatB catalytic subunit): HTRIdb; PMID 20610535
- NAA50 (N-alpha-acetyltransferase 50, NatE catalytic subunit): HTRIdb; PMID 20610535
- NAALADL2 (N-acetylated alpha-linked acidic dipeptidase like 2): DoRothEA, HTRIdb, ReMap; PMID 20610535
- NAB1: HTRIdb; PMID 20610535
- NABP1: HTRIdb; PMID 20610535
- NABP2: HTRIdb; PMID 20610535
- NACA: HTRIdb; PMID 20610535
- NACC2: HTRIdb; PMID 20610535
- NAF1: HTRIdb; PMID 20610535
- NAGS: HTRIdb; PMID 20610535
- NAIF1 (nuclear apoptosis inducing factor 1): HTRIdb; PMID 20610535
- NALCN: HTRIdb; PMID 20610535
- NAP1L4: HTRIdb; PMID 20610535
- NAPA (NSF attachment protein alpha): HTRIdb; PMID 20610535
- NAPEPLD (N-acyl phosphatidylethanolamine phospholipase D): HTRIdb; PMID 20610535
- NAPG: HTRIdb; PMID 20610535
- NARF: HTRIdb; PMID 20610535
- NARS2: HTRIdb; PMID 20610535
- NASP: HTRIdb; PMID 20610535
- NAT1 (N-acetyltransferase 1): CollecTRI, DoRothEA, SIGNOR, TRRUST; PMID 17210686
- NAV1 (neuron navigator 1): DoRothEA, HTRIdb, ReMap; PMID 20610535
- NAV2 (neuron navigator 2): DoRothEA, HTRIdb, ReMap; PMID 20610535
- NAV3: DoRothEA, HTRIdb, ReMap; PMID 20610535
- NBAS: DoRothEA, HTRIdb, ReMap; PMID 20610535
- NBEA: HTRIdb; PMID 20610535
- NBEAL2: HTRIdb; PMID 20610535
- NBN: HTRIdb; PMID 20610535
- NBPF14: HTRIdb; PMID 20610535
- NBPF15: HTRIdb; PMID 20610535
- NCALD (neurocalcin delta): DoRothEA, HOCOMOCO, HTRIdb, ReMap; PMID 20610535
- NCAM1: HTRIdb; PMID 20610535
- NCAM2: DoRothEA, HTRIdb, ReMap; PMID 20610535
- NCAPG2: HTRIdb; PMID 20610535
- NCAPH: HTRIdb; PMID 20610535
- NCBP1: HTRIdb; PMID 20610535
- NCBP3 (nuclear cap binding subunit 3): DoRothEA, HTRIdb, PAZAR; PMID 20610535
- NCDN: HTRIdb; PMID 20610535
- NCEH1: HTRIdb; PMID 20610535
- NCK1: HTRIdb; PMID 20610535
- NCK2 (NCK adaptor protein 2): HTRIdb; PMID 20610535
- NCKAP1: HTRIdb; PMID 20610535
- NCKAP5 (NCK associated protein 5): HTRIdb; PMID 20610535
- NCKIPSD: HTRIdb; PMID 20610535
- NCOA1: DoRothEA, HTRIdb, RegNetwork, TRED; PMID 20610535
- NCOA2: CollecTRI, DoRothEA, DoRothEA-A, HTRIdb, ReMap, RegNetwork, TFactS, TRED; PMID 17079484, 20610535
- NCOA3: CollecTRI, DoRothEA, ExTRI, HTRIdb, RegNetwork, TRED; PMID 19305643, 20610535
